Reaction: diphosphate (MNXM11) + AMP (MNXM728294) + heptadecenoyl ACP (C17:1ACP) (MNXM8710) = ATP (MNXM3) + ACP (MNXM740696) + heptadecenoate (n-C17:1) (MNXM8709)
Not balanced or not checked.

The same reaction in each source database:
- ModelSEED: ATP + ACP + heptadecenoate (n-C17:1) = PPi + AMP + heptadecenoyl ACP (C17:1ACP)

Names: acyl-[acyl-carrier-protein] synthetase (n-C17:1); AACPS15; long-chain-fatty-acid--[acyl-carrier-protein] ligase
EC numbers: 6.2.1.20 (long-chain-fatty-acid--[acyl-carrier-protein] ligase)
Source identifiers: ModelSEED rxn13655
MetaNetX MNXR137612
